Organism: Bacillus velezensis (strain DSM 23117 / BGSC 10A6 / LMG 26770 / FZB42) (Bacillus amyloliquefaciens subsp. plantarum)

Member: Fructose-1,6-bisphosphatase class 3, gene fbp (RBAM_037000), UniProt A7ZAK3, EC 3.1.3.11
  beta-D-fructose 1,6-bisphosphate + H2O = beta-D-fructose 6-phosphate + phosphate [RHEA:11064]
  Cofactors: Mn(2+)
  Evidence for the pathway: by sequence model
Member: Phosphoenolpyruvate carboxykinase (ATP), gene pckA (RBAM_027580), UniProt A7Z7Z0, EC 4.1.1.49
  oxaloacetate + ATP = phosphoenolpyruvate + ADP + CO2 [RHEA:18617]
  Cofactors: Mn(2+)
  Location: Cytoplasm
  Function: Involved in the gluconeogenesis. Catalyzes the conversion of oxaloacetate (OAA) to phosphoenolpyruvate (PEP) through direct phosphoryl transfer between the nucleoside triphosphate and OAA.
  Evidence for the pathway: by sequence model
Member: Glucose-6-phosphate isomerase, gene pgi (RBAM_028430), UniProt A7Z848, EC 5.3.1.9
  alpha-D-glucose 6-phosphate = beta-D-fructose 6-phosphate [RHEA:11816]
  Location: Cytoplasm
  Function: Catalyzes the reversible isomerization of glucose-6-phosphate to fructose-6-phosphate.
  Evidence for the pathway: by sequence model
Member: Triosephosphate isomerase, gene tpiA (RBAM_031280), UniProt A7Z8Y3, EC 5.3.1.1
  D-glyceraldehyde 3-phosphate = dihydroxyacetone phosphate [RHEA:18585]
  Location: Cytoplasm
  Function: Involved in the gluconeogenesis. Catalyzes stereospecifically the conversion of dihydroxyacetone phosphate (DHAP) to D-glyceraldehyde-3-phosphate (G3P).
  Evidence for the pathway: by sequence model

Pathway: gluconeogenesis (carbohydrate biosynthesis) in Bacillus velezensis (strain DSM 23117 / BGSC 10A6 / LMG 26770 / FZB42) (Bacillus amyloliquefaciens subsp. plantarum).
